# Aqueductal Stenosis
Organism: Homo sapiens
Source: DisGeNet, disease

Members (5):
CCDC88C, CRPPA, HYDIN, IFT122, SIN3A